Pathway figure: Changes in redox potentials and cellular function
Paper: Redox outside the Box: Linking Extracellular Redox Remodeling with Intracellular Redox Metabolism. Ruma Banerjee. J Biol Chem. 2012 Feb 10;287(7):4397-4402. PMC3281658, F1

Caption: Changes in redox potentials and cellular function. A, the steady-state cytoplasmic redox potentials for the three major thiol-based buffers in differentiated cells are shown inside the box, whereas the extracellular redox potentials for the GSH/GSSG and cysteine/cystine redox couple are shown outside. Shifts in the reductive and oxidative directions are associated with proliferation and apoptosis, respectively. Trxred/Trxox, reduced/oxidized thioredoxin. B, the GSH/cysteine cycle connects intra- and extracellular GSH and cysteine pools. Cysteine and cystine can be transported via Na+-dependent and Na+-independent transporters. Although the mechanisms of cystine reduction are not fully understood, it is reduced in the intracellular milieu, e.g. by GSH or thioredoxin. Alternatively, cysteine can be produced from homocysteine, which is a product of the methionine cycle, via the transsulfuration pathway catalyzed by cystathionine β-synthase (CBS) and γ-cystathionase (CSE). Cysteine is incorporated into GSH via the actions of γ-glutamylcysteine ligase (GCL) and glutathione synthetase (GS). The transmembrane GSH/cysteine cycle, shown in red, results in circulation of intracellular GSH to the outside, where it is cleaved by the actions of γ-GT and a dipeptidase (DP). X and X-CH3 represent a methyl group acceptor and a methylated acceptor, respectively.
